L-histidine biosynthesis in Nocardia farcinica (strain IFM 10152)

Class: Amino-acid biosynthesis

Sub-pathway: L-histidine from 5-phospho-alpha-D-ribose 1-diphosphate
Step 1 of 9: ATP phosphoribosyltransferase, gene hisG (NFA_31850), UniProt Q5YUV9, EC 2.4.2.17
  1-(5-phospho-beta-D-ribosyl)-ATP + diphosphate = 5-phospho-alpha-D-ribose 1-diphosphate + ATP [RHEA:18473]
  Cofactors: Mg(2+)
  Regulation: Feedback inhibited by histidine.
  Location: Cytoplasm
  Function: Catalyzes the condensation of ATP and 5-phosphoribose 1-diphosphate to form N'-(5'-phosphoribosyl)-ATP (PR-ATP). Has a crucial role in the pathway because the rate of histidine biosynthesis seems to be controlled primarily by regulation of HisG enzymatic activity.
  Evidence for the pathway: by sequence model
Step 2 of 9: Phosphoribosyl-ATP pyrophosphatase, gene hisE (NFA_31860), UniProt Q5YUV8, EC 3.6.1.31
  1-(5-phospho-beta-D-ribosyl)-ATP + H2O = 1-(5-phospho-beta-D-ribosyl)-5'-AMP + diphosphate + H(+) [RHEA:22828]
  Location: Cytoplasm
  Evidence for the pathway: by sequence model
Step 3 of 9: Phosphoribosyl-AMP cyclohydrolase, gene hisI (NFA_18540), UniProt Q5YYP1, EC 3.5.4.19
  1-(5-phospho-beta-D-ribosyl)-5'-AMP + H2O = 1-(5-phospho-beta-D-ribosyl)-5-[(5-phospho-beta-D-ribosylamino)methylideneamino]imidazole-4-carboxamide [RHEA:20049]
  Cofactors: Mg(2+), Zn(2+)
  Location: Cytoplasm
  Evidence for the pathway: by sequence model
Step 4 of 9: 1-(5-phosphoribosyl)-5-[(5-phosphoribosylamino)methylideneamino] imidazole-4-carboxamide isomerase, gene hisA (NFA_18500), UniProt Q5YYP5, EC 5.3.1.16
  1-(5-phospho-beta-D-ribosyl)-5-[(5-phospho-beta-D-ribosylamino)methylideneamino]imidazole-4-carboxamide = 5-[(5-phospho-1-deoxy-D-ribulos-1-ylimino)methylamino]-1-(5-phospho-beta-D-ribosyl)imidazole-4-carboxamide [RHEA:15469]
  Location: Cytoplasm
  Evidence for the pathway: by sequence model
Step 5 of 9: Imidazole glycerol phosphate synthase subunit HisF, gene hisF (NFA_18520), UniProt Q5YYP3, EC 4.3.2.10
  5-[(5-phospho-1-deoxy-D-ribulos-1-ylimino)methylamino]-1-(5-phospho-beta-D-ribosyl)imidazole-4-carboxamide + L-glutamine = D-erythro-1-(imidazol-4-yl)glycerol 3-phosphate + 5-amino-1-(5-phospho-beta-D-ribosyl)imidazole-4-carboxamide + L-glutamate + H(+) [RHEA:24793]
  Location: Cytoplasm
  Evidence for the pathway: by sequence model
Step 5 of 9: Imidazole glycerol phosphate synthase subunit HisH, gene hisH (NFA_18480), UniProt Q5YYP7, EC 4.3.2.10, 3.5.1.2
  5-[(5-phospho-1-deoxy-D-ribulos-1-ylimino)methylamino]-1-(5-phospho-beta-D-ribosyl)imidazole-4-carboxamide + L-glutamine = D-erythro-1-(imidazol-4-yl)glycerol 3-phosphate + 5-amino-1-(5-phospho-beta-D-ribosyl)imidazole-4-carboxamide + L-glutamate + H(+) [RHEA:24793]
  L-glutamine + H2O = L-glutamate + NH4(+) [RHEA:15889]
  Location: Cytoplasm
  Function: IGPS catalyzes the conversion of PRFAR and glutamine to IGP, AICAR and glutamate. The HisH subunit catalyzes the hydrolysis of glutamine to glutamate and ammonia as part of the synthesis of IGP and AICAR. The resulting ammonia molecule is channeled to the active site of HisF.
  Evidence for the pathway: by sequence model
Step 6 of 9: Imidazoleglycerol-phosphate dehydratase, gene hisB (NFA_18470), UniProt Q5YYP8, EC 4.2.1.19
  D-erythro-1-(imidazol-4-yl)glycerol 3-phosphate = 3-(imidazol-4-yl)-2-oxopropyl phosphate + H2O [RHEA:11040]
  Location: Cytoplasm
  Evidence for the pathway: by sequence model
Step 7 of 9: Histidinol-phosphate aminotransferase, gene hisC (NFA_18460), UniProt Q5YYP9, EC 2.6.1.9
  L-histidinol phosphate + 2-oxoglutarate = 3-(imidazol-4-yl)-2-oxopropyl phosphate + L-glutamate [RHEA:23744]
  Cofactors: pyridoxal 5'-phosphate
  Evidence for the pathway: by sequence model
Step 9 of 9: Histidinol dehydrogenase, gene hisD (NFA_18450), UniProt Q5YYQ0, EC 1.1.1.23
  L-histidinol + 2 NAD(+) + H2O = L-histidine + 2 NADH + 3 H(+) [RHEA:20641]
  Cofactors: Zn(2+)
  Evidence for the pathway: by sequence model
